# Plcxd1, phosphatidylinositol-specific phospholipase C, X domain containing 1 (Mus musculus)

Lipid-related gene in the LIPID MAPS Proteome Database (LMP000321). Gene ID 403178. UniProt G3X9J3.

Synonyms: A330045H12Rik; Gm576
Map Location: 5 F 5
GO function: phosphoric diester hydrolase activity (IEA)
GO process: lipid metabolic process (IEA)
Domains: PLC-like phosphodiesterase, TIM beta/alpha-barrel domain; Phospholipase C, phosphatidylinositol-specific , X domain